Equation: umbelliferone + dimethylallyl diphosphate = osthenol + diphosphate
Left side:
- umbelliferone: CHEBI:27510; formula C9H6O3, charge 0; SMILES O=c1ccc2ccc(O)cc2o1
- dimethylallyl diphosphate [prenyl diphosphate(3−)]: CHEBI:57623; formula C5H9O7P2, charge -3; SMILES CC(C)=CCOP(=O)([O-])OP(=O)([O-])[O-]
Right side:
- osthenol: CHEBI:81485; formula C14H14O3, charge 0; SMILES CC(C)=CCc1c(O)ccc2ccc(=O)oc12
- diphosphate [diphosphate(3−)]: CHEBI:33019; formula HO7P2, charge -3; SMILES O=P([O-])([O-])OP(=O)([O-])O
Reaction SMILES (left to right): O=C1/C=C\C2=CC=C(O)C=C2O1.CC(C)=CCOP(=O)([O-])OP(=O)([O-])[O-]>>CC(C)=CCC1=C2OC(=O)C=CC2=CC=C1O.O=P([O-])([O-])OP(=O)([O-])O
Status: approved, chemically balanced.

Literature: PMID:24354545

Enzyme classification: EC 2.5.1.139, umbelliferone 6-dimethylallyltransferase
Cross-references: MetaCyc RXN-18497
Rhea entry RHEA:51872.
